Compound: Pydanon
KEGG compound C19128
Also called: Hexahydro-4-hydroxy-3,6-dioxopyridazine-4-acetic acid

Properties
* Formula: C6H8N2O5
* Exact mass: 188.0433
* Mol weight: 188.1381

Classification
* Pesticides > Obsolete pesticides > Herbicides > Others

Cross-references
* CAS: 22571-07-9
* PubChem: 124489800
* ChEBI: 82249
